EC 3.2.1.2, beta-amylase (SABIO-RK enzyme)
Other names: 4-alpha-D-glucan maltohydrolase; saccharogen amylase; glycogenase; beta amylase, beta-amylase; 1,4-alpha-D-glucan maltohydrolase
Class: Hydrolases > Glycosidases > Hydrolysing O-glycosyl compounds

Reactions measured:
- Starch <-> Maltose + Maltodextrin
- H2O + Maltopentaose <-> beta-Maltose + Maltotriose
- H2O + Maltohexaose <-> beta-Maltose + Maltotetraose
- H2O + Maltoheptaose <-> beta-Maltose + Maltopentaose